A lipid-related gene of Mus musculus (LIPID MAPS Proteome Database).

EC Number: 1.2.1.36
Catalytic Activity: Retinal + NAD(+) + H(2)O = retinoate + NADH.
Function: Recognizes as substrates free retinal and cellular retinol-binding protein-bound retinal. Does metabolize octanal and decanal but does not metabolize citral, benzaldehyde, acetaldehyde and propanal efficiently (By similarity). {ECO:0000250}.
Pathway: Cofactor metabolism; retinol metabolism.
Similarity: Belongs to the aldehyde dehydrogenase family. {ECO:0000305}.
Subcellular Location: Cytoplasm.
Subunit: Homotetramer. {ECO:0000250}.
KEGG pathways: Metabolic pathways; Retinol metabolism
GO function: 3-chloroallyl aldehyde dehydrogenase activity (IDA); retinal binding (IEA); retinal dehydrogenase activity (IDA)
GO process: 9-cis-retinoic acid biosynthetic process (IDA); anterior/posterior pattern specification (IMP); blood vessel development (IMP); camera-type eye development (IMP); cardiac muscle tissue development (IMP); cellular response to retinoic acid (IEP); determination of bilateral symmetry (IMP); embryonic camera-type eye development (IGI); embryonic digestive tract development (IMP); embryonic forelimb morphogenesis (IMP); embryonic limb morphogenesis (IMP); face development (IMP); forebrain development (IMP); heart development (TAS); heart looping (TAS); heart morphogenesis (IMP); hindbrain development (IMP); kidney development (IEA); liver development (IEA); lung development (IMP); midgut development (IEA); morphogenesis of embryonic epithelium (IMP); negative regulation of cell proliferation (IEA); neural crest cell development (IMP); neural tube development (IEA); neuron differentiation (IMP); pancreas development (IMP); pituitary gland development (IEA); positive regulation of apoptotic process (IMP); positive regulation of cell proliferation (IMP); positive regulation of gene expression (IMP); proximal/distal pattern formation (IMP); regulation of endothelial cell proliferation (IMP); response to cytokine (IEA); response to estradiol (IEA); response to vitamin A (IEA); retinal metabolic process (IDA); retinoic acid metabolic process (IDA); retinoic acid receptor signaling pathway (IMP); retinoid metabolic process (TAS); retinol metabolic process (IEA); ureter maturation (IMP)
GO component: cytosol (IEA); perinuclear region of cytoplasm (IEA)
Domains: Aldehyde dehydrogenase N-terminal domain; Aldehyde dehydrogenase domain; Aldehyde dehydrogenase, C-terminal; Aldehyde dehydrogenase, cysteine active site; Aldehyde dehydrogenase, glutamic acid active site; Aldehyde/histidinol dehydrogenase

The entry described above is Aldh1a2, aldehyde dehydrogenase family 1, subfamily A2 (Mus musculus).